Organism: Bacillus anthracis (strain A0248)

Sub-pathway: L-valine from pyruvate
Step 3 of 4: Dihydroxy-acid dehydratase, gene ilvD (BAA_1922), UniProt C3P6S2, EC 4.2.1.9
  (2R)-2,3-dihydroxy-3-methylbutanoate => 3-methyl-2-oxobutanoate + H2O [RHEA:24809]
  (2R,3R)-2,3-dihydroxy-3-methylpentanoate => (S)-3-methyl-2-oxopentanoate + H2O [RHEA:27694]
  Cofactors: [2Fe-2S] cluster, Mg(2+)
  Function: Functions in the biosynthesis of branched-chain amino acids. Catalyzes the dehydration of (2R,3R)-2,3-dihydroxy-3-methylpentanoate (2,3-dihydroxy-3-methylvalerate) into 2-oxo-3-methylpentanoate (2-oxo-3-methylvalerate) and of (2R)-2,3-dihydroxy-3-methylbutanoate (2,3-dihydroxyisovalerate) into 2-oxo-3-methylbutanoate (2-oxoisovalerate), the penultimate precursor to L-isoleucine and L-valine, respectively.
  Evidence for the pathway: by sequence model

Pathway: L-valine biosynthesis (amino-acid biosynthesis) in Bacillus anthracis (strain A0248).
